# S1pr5
Organism: Mus musculus
Protein name: Sphingosine 1-phosphate receptor 5

Ligands in cell-cell communication lists:
Gnai2 (Guanine nucleotide-binding protein G(i) subunit alpha-2): listed by Cain 2020, LIANA mouse consensus, OmniPath ligrecextra, Skelly 2018; PMID 32196115
Agt (Angiotensinogen): listed by NicheNet v1; predicted
Apln (Apelin): listed by NicheNet v1; predicted
Ccl19 (C-C motif chemokine 19): listed by NicheNet v1; predicted
Ccl20 (C-C motif chemokine 20): listed by NicheNet v1; predicted
Ccl21a (C-C motif chemokine 21a): listed by NicheNet v1; predicted
Ccl25 (C-C motif chemokine 25): listed by NicheNet v1; predicted
Ccl28 (C-C motif chemokine 28): listed by NicheNet v1; predicted
Ccl5 (C-C motif chemokine 5): listed by NicheNet v1; predicted
Cort (Cortistatin): listed by NicheNet v1; predicted
Cxcl1 (Growth-regulated alpha protein): listed by NicheNet v1; predicted
Cxcl10 (C-X-C motif chemokine 10): listed by NicheNet v1; predicted
Cxcl11 (C-X-C motif chemokine 11): listed by NicheNet v1; predicted
Cxcl12 (Stromal cell-derived factor 1): listed by NicheNet v1; predicted
Cxcl13 (C-X-C motif chemokine 13): listed by NicheNet v1; predicted
Cxcl16 (C-X-C motif chemokine 16): listed by NicheNet v1; predicted
Cxcl2 (C-X-C motif chemokine 2): listed by NicheNet v1; predicted
Cxcl5 (C-X-C motif chemokine 5): listed by NicheNet v1; predicted
Cxcl9 (C-X-C motif chemokine 9): listed by NicheNet v1; predicted
Gal (Galanin peptides): listed by NicheNet v1; predicted
Gm13306: listed by NicheNet v1; predicted
Hc: listed by NicheNet v1; predicted
Insl5 (Insulin-like peptide INSL5): listed by NicheNet v1; predicted
Npy (Pro-neuropeptide Y): listed by NicheNet v1; predicted
Pdyn (Proenkephalin-B): listed by NicheNet v1; predicted
Penk (Proenkephalin-A): listed by NicheNet v1; predicted
Pf4 (Platelet factor 4): listed by NicheNet v1; predicted
Pmch (Pro-MCH): listed by NicheNet v1; predicted
Pnoc (Prepronociceptin): listed by NicheNet v1; predicted
Pomc (Pro-opiomelanocortin): listed by NicheNet v1; predicted
Ppbp: listed by NicheNet v1; predicted
Ppy (Pancreatic polypeptide prohormone): listed by NicheNet v1; predicted
Pyy (Peptide YY): listed by NicheNet v1; predicted
Rln3 (Relaxin-3): listed by NicheNet v1; predicted
Saa1 (Serum amyloid A-1 protein): listed by NicheNet v1; predicted
Sphingosine 1-phosphate: listed by MEBOCOST; metabolite receptor; PMID 24977489
Sst (Somatostatin): listed by NicheNet v1; predicted